RHEA:31723: 2-hydroxyisoflavanone synthase

Enzyme classification: EC 1.14.14.87, 2-hydroxyisoflavanone synthase
Equation: (2S)-liquiritigenin + reduced [NADPH--hemoprotein reductase] + O2 = (2R,3S)-2,4',7-trihydroxyisoflavanone + oxidized [NADPH--hemoprotein reductase] + H2O + H(+)
Left side:
- (2S)-liquiritigenin [liquiritigenin]: CHEBI:28777; formula C15H12O4, charge 0; SMILES O=C1C[C@@H](c2ccc(O)cc2)Oc2cc(O)ccc21
- reduced [NADPH--hemoprotein reductase]: GENERIC:11964; reactive part FMNH2 (CHEBI:57618)
- O2 [dioxygen]: CHEBI:15379; formula O2, charge 0; SMILES O=O
Right side:
- (2R,3S)-2,4',7-trihydroxyisoflavanone: CHEBI:63325; formula C15H12O5, charge 0; SMILES O=C1c2ccc(O)cc2O[C@@H](O)[C@@H]1c1ccc(O)cc1
- oxidized [NADPH--hemoprotein reductase]: GENERIC:11965; reactive part FMN (CHEBI:58210)
- H2O [water]: CHEBI:15377; formula H2O, charge 0; SMILES O
- H(+) [hydron]: CHEBI:15378; formula H, charge 1; SMILES [H+]
Reaction SMILES (left to right): O=C1C[C@@H](C2=CC=C(O)C=C2)OC2=C1C=CC(O)=C2.CC1=C(C)C=C2C(=C1)NC1=C(NC(=O)NC1=O)N2C[C@H](O)[C@H](O)[C@H](O)COP(=O)([O-])[O-].O=O>>O=C1C2=C(C=C(O)C=C2)O[C@@H](O)[C@@H]1C1=CC=C(O)C=C1.CC1=C(C)C=C2C(=C1)/N=C1/C(=O)[N-]C(=O)N=C1N2C[C@H](O)[C@H](O)[C@H](O)COP(=O)([O-])[O-].[H]O[H].[H+]
Status: approved, chemically balanced.
Gene Ontology function: GO:0033770 2-hydroxyisoflavanone synthase activity
Cross-references: MetaCyc RXN-3283; KEGG R07777

Enzymes curated in Swiss-Prot (3 proteins, 3 organisms):
- Glycyrrhiza echinata (Licorice): CYP93C2, 2-hydroxyisoflavanone synthase (Q9SXS3; experimental; PMID:10557230, PMID:12207646, PMID:15809082)
- Glycine max (Soybean) (Glycine hispida): IFS2, 2-hydroxyisoflavanone synthase (Q9SWR5; by similarity)
- Glycyrrhiza uralensis (Chinese licorice) (Glycyrrhiza shiheziensis): CYP93C2, 2-hydroxyisoflavanone synthase (G4XV71; by similarity)

Literature: PMID:12207646, PMID:10375412, PMID:2226805, PMID:3956488, PMID:15809082
